# TED4, heme oxygenase 1 (Arabidopsis thaliana)

Lipid-related gene in the LIPID MAPS Proteome Database (LMP010457). Gene ID 817208. UniProt O48782.

Synonyms: ARABIDOPSIS THALIANA HEME OXYGENASE 1; ATHO1; F18A8.4; F18A8_4; GENOMES UNCOUPLED 2; GUN2; HEME OXYGENASE; HEME OXYGENASE 1; HEME OXYGENASE 6; HO1; HY1; HY6; PLASTID HEME OXYGENASE; REVERSAL OF THE DET PHENOTYPE 4; TED4
Alternate names: heme oxygenase 1
EC Number: 1.14.99.3
Summary: Encodes a plastid heme oxygenase necessary for phytochrome chromophore biosynthesis and for coupling the expression of some nuclear genes to the functional state of the chloroplast.
Biophysicochemical Properties: Kinetic parameters: KM=1.3 uM for hemin {ECO:0000269 PubMed:12481078, ECO:0000269 PubMed:19860740}; KM=1.9 uM for ferredoxin {ECO:0000269 PubMed:12481078, ECO:0000269 PubMed:19860740}; KM=420 uM for ascorbate {ECO:0000269 PubMed:12481078, ECO:0000269 PubMed:19860740}; pH dependence: Optimum pH is 7.2. {ECO:0000269 PubMed:12481078, ECO:0000269 PubMed:19860740};
Catalytic Activity: Protoheme + 3 AH(2) + 3 O(2) = biliverdin + Fe(2+) + CO + 3 A + 3 H(2)O. {ECO:0000269 PubMed:10072395, ECO:0000269 PubMed:12481078}.
Disruption Phenotype: Long hypocotyl, incomplete chloroplast and leaf development, lack of photoreversible phytochromes and lack of phytochromobilin, the phytochrome chromophore. No cotyledon expansion in response to bright-red light. Increased levels of jasmonate (JA) and constitutive expression of JA-inducible defense genes. Increased sensitivity to salt stress and no acclimation response to salinity. {ECO:0000269 PubMed:10072395, ECO:0000269 PubMed:10339624, ECO:0000269 PubMed:11135121, ECO:0000269 PubMed:12232145, ECO:0000269 PubMed:12324588, ECO:0000269 PubMed:12359912, ECO:0000269 PubMed:16428602, ECO:0000269 PubMed:17567636, ECO:0000269 PubMed:20979354, ECO:0000269 PubMed:21205037, ECO:0000269 PubMed:7690685}.
Enzyme Regulation: Activated by ascorbate. {ECO:0000269 PubMed:12481078}.
Function: Key enzyme in the synthesis of the chromophore of the phytochrome family of plant photoreceptors. Catalyzes the opening of the heme ring to form the open-chain tetrapyrrole biliverdin IX with the release of iron and carbon monoxide (CO). Produces specifically the biliverdin IX-alpha isomer. Can form complex with heme, is ferredoxin-dependent and its activity is increased in the presence of ascorbate. Plays a role in salt acclimation signaling. May affect the plastid-to-nucleus signaling pathway by perturbing tetrapyrrole synthesis. The plastid-to-nucleus signal plays an important role in the coordinated expression of both nuclear- and chloroplast-localized genes that encode photosynthesis-related proteins. {ECO:0000269 PubMed:10072395, ECO:0000269 PubMed:10339624, ECO:0000269 PubMed:11135121, ECO:0000269 PubMed:11172074, ECO:0000269 PubMed:12232145, ECO:0000269 PubMed:12324588, ECO:0000269 PubMed:12481078, ECO:0000269 PubMed:16428602, ECO:0000269 PubMed:19860740, ECO:0000269 PubMed:20979354, ECO:0000269 PubMed:21205037, ECO:0000269 PubMed:7690685}.
Induction: By salt treatment. Down-regulated by jasmonate. {ECO:0000269 PubMed:17567636, ECO:0000269 PubMed:20979354}.
Similarity: Belongs to the heme oxygenase family. {ECO:0000305}.
Subcellular Location: Plastid, chloroplast {ECO:0000269 PubMed:10072395, ECO:0000269 PubMed:19860740}.
Tissue Specificity: Widely expressed. {ECO:0000269 PubMed:10339624, ECO:0000269 PubMed:16428602, ECO:0000269 PubMed:20979354}.
KEGG pathways: Porphyrin and chlorophyll metabolism
BioCyc pathways: phytochromobilin biosynthesis
GO function: heme binding (IDA); heme oxygenase (decyclizing) activity (IDA); metal ion binding (IEA)
GO process: carotenoid biosynthetic process (IMP); cellular response to UV-C (IMP); chloroplast-nucleus signaling pathway (IMP); flavonoid biosynthetic process (IMP); heme oxidation (IEA); photosynthesis (IEA); phytochromobilin biosynthetic process (IDA); regulation of meristem growth (IGI)
GO component: chloroplast (IDA)
Domains: Haem oxygenase (decyclizing), plant; Haem oxygenase-like; Haem oxygenase-like, multi-helical